Glutathione biosynthesis in Escherichia coli (strain SMS-3-5 / SECEC)

Class: Sulfur metabolism

Sub-pathway: glutathione from L-cysteine and L-glutamate
Step 1 of 2: Glutamate--cysteine ligase, gene gshA (EcSMS35_2810), UniProt B1LPG3, EC 6.3.2.2
  L-cysteine + L-glutamate + ATP = gamma-L-glutamyl-L-cysteine + ADP + phosphate + H(+) [RHEA:13285]
  Evidence for the pathway: by sequence model
